The NhaB Na+:H+ Antiporter (NhaB) Family (TC 2.A.34)
====================================================

Transporter Classification Database family. Class 2: Electrochemical Potential-driven Transporters; subclass 2.A: Porters (uniporters, symporters, antiporters). Superfamily: IT Superfamily. 3 transport systems.

2.A.34.1.1  NhaB Na+:H+ antiporter of 513 aas and 11 or 12 TMSs. NhaB is physiologically important when the level of NhaA activity is growth limiting, when nhaA is not sufficiently induced, and/or when NhaA is not activated (Pinner et al. 1993). The stoichiometry of NhaB is 3H+/2Na+, different from that of NhaA (Pinner et al. 1994). It is required for intracellular pH regulation under alkaline conditions (Shimamoto et al. 1994). Mutations D146A/D404A in the Klebsiella pneumoniae ortholog changed the stoichiometry to a H+:Na+ ratio of < 1 (Patiño-Ruiz et al. 2019).
Example: NhaB of E. coli (P0AFA7) [Bacteria and archaea]
Substrates: sodium(1+)
Protein: nhaB (P0AFA7) - Na(+)/H(+) antiporter NhaB - Escherichia coli (strain K12) - 12 TMS - Cell inner membrane / Multi-pass membrane protein
PMIDs: 1317851, 8905232, 9278503, 16738553, 8093613, 8019504, 7822245, 7929345, 15919996
Pfam: PF06450

2.A.34.1.2  NhaB Na+,K+:H+ antiporter (Radchenko et al., 2006)Bacteria and archaeaNhaB of Vibrio parahaemolyticus (BAC60335)
Substrates: sodium(1+), potassium(1+), hydron
Protein: nhaB (Q87N04) - Na(+)/H(+) antiporter NhaB - Vibrio parahaemolyticus serotype O3:K6 (strain RIMD 2210633) - 11 TMS - Cell inner membrane / Multi-pass membrane protein
PMIDs: 8651921, 12620739
Pfam: PF06450

2.A.34.1.3  Na+/H+ antiporter that extrudes sodium in exchange for external protons, NhaB of 500 aas. Can also extrude lithium in exchange for protons. Km values for Li+ and Na+ of 2.0 mM and 1.3 mM, respectively. The antiport activity was inhibited by amiloride with a Ki value of 0.04 mM (Kuroda et al. 2004).
Example: NhaB of Pseudomonas aeruginosa
Substrates: lithium(1+), sodium(1+), hydron
Protein: nhaB (Q9I2S5) - Na(+)/H(+) antiporter NhaB - Pseudomonas aeruginosa (strain ATCC 15692 / DSM 22644 / CIP 104116 / JCM 14847 / LMG 12228 / 1C / PRS 101 / PAO1) - 14 TMS - Cell inner membrane / Multi-pass membrane protein